Pathway figure: Combination of Metformin, Sodium Oxamate and Doxorubicin Induces Apoptosis and Autophagy in Colorectal Cancer Cells via Downregulation HIF-1A
Paper: Combination of Metformin, Sodium Oxamate and Doxorubicin Induces Apoptosis and Autophagy in Colorectal Cancer Cells via Downregulation HIF-1α. Jossimar Coronel-Hernández, et al. Front Oncol. 2021;11:594200. PMC8187873, F6
Automatic matches of the figure's words to Mus musculus gene names (unchecked): Hif1a, Mtor, Ulk1

Caption: Triple therapy induces autophagy through mir-26 inhibition. Triple therapy (metformin, sodium oxamato and doxorubicin (green circle) diminish the levels of HIF1α (green dash line), resulting in a decrease in mir-26a expression (green dash line) and the release of ULK1 inhibition driving to autophagy (purple dash rectangle) and apoptosis induction (blue dash rectangle). Besides in cancer cells the PI3K-Akt pathway regulates HIF1α expression by activation of mTORC1 (red arrows), promoting their translocation to nucleus, resulting in over-expression of mir-26a (red arrow) inhibiting the mRNA translation of ULK1 (red dash line) and autophagy and apoptosis.
